A compound

## Properties
Formula: C13H20N4O6
Exact mass: 328.1383
Mol weight: 328.3211

## Reactions
this compound + NADP+ + H2O <=> (2S)-2-Amino-4-{[(1R)-1-carboxy-2-(1H-imidazol-4-yl)ethyl]amino}butanoate + Pyruvate + NADPH + H+ (R12237, EC 1.5.1.52)

## Pathways
D-Amino acid metabolism (map00470)
Metabolic pathways (map01100)

## Modules
Staphylopine biosynthesis, L-histidine => this compound (M00949)

Name of this compound: Staphylopine
KEGG compound C22024
Also called: (2S)-4-{[(1R)-1-Carboxy-2-(1H-imidazol-4-yl)ethyl]amino}-2-[(1-carboxyethyl)amino]butanoate

## Cross-references
PubChem: 384585084
PDB-CCD: 8UX[PDBj]
